YKT6, palmitoyltransferase YKT6 (Saccharomyces cerevisiae S288c)
============================================================

Lipid-related gene in the LIPID MAPS Proteome Database (LMP006910). Gene ID 853638. UniProt P36015.

Synonyms: -
EC Number: 2.3.1.-
Similarity: Belongs to the synaptobrevin family
Similarity: Belongs to the synaptobrevin family. {ECO:0000305}.
Similarity: Contains 1 longin domain. {ECO:0000255 PROSITE- ProRule:PRU00231}.
Similarity: Contains 1 v-SNARE coiled-coil homology domain
Similarity: Contains 1 v-SNARE coiled-coil homology domain. {ECO:0000255 PROSITE-ProRule:PRU00290}.
Subcellular Location: Cell membrane {ECO:0000305}; Lipid-anchor {ECO:0000305}; Cytoplasmic side {ECO:0000305}.
Subcellular Location: Cell membrane ; Lipid-anchor {ECO:0000305}; Cytoplasmic side .
KEGG pathways: SNARE interactions in vesicular transport
GO function: palmitoyltransferase activity (IDA); SNAP receptor activity (IDA)
GO process: ER to Golgi vesicle-mediated transport (IMP); intra-Golgi vesicle-mediated transport (IMP); metabolic process (IDA); vacuole fusion, non-autophagic (IMP); vesicle fusion (IDA)
GO component: endosome (IDA); fungal-type vacuole (IDA); Golgi apparatus (IDA); integral component of membrane (IEA); membrane (IDA); plasma membrane (IEA); SNARE complex (IDA)
Domains: Longin-like domain; Longin_dom; Synaptobrevin